MNXR122815: RXN-9438.c

Reaction: 6''-O-Malonylwistin (MNXM15769) + H2O (WATER) = 2 H(+) (MNXM1) + malonate (MNXM730881) + afrormosin-7-O-glucoside (MNXM740626)
Mass and charge balanced.
Compounds:
- 6''-O-Malonylwistin (MNXM15769; chebi:191448), C26H26O13, charge 0, SMILES COC1=CC=C(C2=COC3=CC(OC4OC(COC(=O)CC(=O)O)C(O)C(O)C4O)=C(OC)C=C3C2=O)C=C1
- H2O (WATER; mnx:WATER), H2O, charge 0, SMILES [H]O[H]
- H(+) (MNXM1; mnx:PROTON), H, charge 1, SMILES [H+]
- malonate (MNXM730881; chebi:15792), C3H2O4, charge -2, SMILES O=C([O-])CC(=O)[O-]
- afrormosin-7-O-glucoside (MNXM740626; metacycM:CPD-10077), C23H24O10, charge 0, SMILES COC1=CC=C(C2=COC3=CC(OC4OC(CO)C(O)C(O)C4O)=C(OC)C=C3C2=O)C=C1

The same reaction in each source database:
- MetaCyc RXN-9438: H+ + afrormosin-7-O-glucoside + malonate => afrormosin-7-O-glucoside-6''-O-malonate + H2O
- ModelSEED rxn25568 (RXN-9438.c): H+ + Malonate + afrormosin-7-O-glucoside = H2O + afrormosin-7-O-glucoside-6''-O-malonate
